APBB3 (amyloid beta (A4) precursor protein-binding, family B, member 3)
Signalling relations curated in SPIKE. Organism: Homo sapiens.

Interacts with: RAB4A (IP) [PMID 16169070]; APP (IP) [PMID 16189514]; APLP2 (IP) [PMID 16189514]; EGFR [PMID 16273093]; ERBB2 [PMID 16273093]; ATP6V0A4 (Y2H) [PMID 9461550]; APPL2 (Y2H) [PMID 9461550]